Target: ALYREF
Organism: Homo sapiens
Identifier: Q86V81
Protein name: THO complex subunit 4

Regulation collected from pathway and interaction resources:
- AKT1 (RAC-alpha serine/threonine-protein kinase) activates ALYREF [DIP, IntAct, PhosphoSite, SIGNOR, iPTMnet; PMID 18562279]
- ATM (Serine-protein kinase ATM) acts on ALYREF [SPIKE; PMID 17525332]
- Signalling regulators without a cited paper, each activates ALYREF: AAAS, NUP153, NUP155, NUP188, NUP205, NUP210, NUP214, NUP35, NUP42, NUP43, NUP50, NUP85, NUP88, NUP93, NUP98, POM121, RAE1, RANBP2, SEH1L, TPR [Wang]; DDX19B+GLE1+NDC1+NUP107+NUP133+NUP155+NUP160+NUP188+NUP205+NUP210+NUP214+NUP35+NUP37+NUP43+NUP54+NUP58+NUP62+NUP85+NUP88+NUP93+POM121+RANBP2+SEH1L [KEGG-MEDICUS]
- Phosphorylation at Ser34 by AKT1 [PhosphoSite]
- Phosphorylation at Thr219 by AKT1 [PhosphoSite, SIGNOR; PMID 18562279]
- Binding partners, no direction known: ALYREF [BioGRID, HINT, HPRD; PMID 9119228, 15047853]; DDX39B [BioGRID, HINT, HPRD, IntAct, Lit-BM-17, SPIKE; PMID 21799930, 11979277, 15047853, 17190602, 23222130, 23299939, 35271311, 37020021, 14667819, 15998806, 17145710]; EIF4A3 [HINT, SPIKE; PMID 14730019, 23084401, 37020021, 17145710]; MAGOH [HINT, HPRD, Wang; PMID 23084401, 37020021, 11707413]; NCBP1 [BioGRID, HINT, IntAct; PMID 18974867, 17190602, 19262567, 32960270, 37020021]; NXF1 [HINT, IntAct, SPIKE, Wang; PMID 11546874, 19165146, 23299939, 16713569]; RBM8A [HINT, Wang; PMID 11546873, 35271311, 37020021]; UPF3A [HINT, HPRD; PMID 11546873, 11546874]

Intercellular roles and location: intracellular